T16AInh-A01
Rattus norvegicus, Comparative Toxicogenomics Database, MeSH C578466

Effects on cell and tissue processes:
- T16AInh-A01 inhibits the reaction [(3,4,5-trimethoxy-N-(2-methoxyethyl)-N-(4-phenyl-2-thiazolyl)benzamide results in increased positive regulation of artery smooth muscle contraction], in Aorta (PMID 33872679)
- T16AInh-A01 inhibits the reaction [(3,4,5-trimethoxy-N-(2-methoxyethyl)-N-(4-phenyl-2-thiazolyl)benzamide results in increased positive regulation of artery smooth muscle contraction], in Mesenteric Arteries (PMID 33872679)
- T16AInh-A01 inhibits the reaction [Phenylephrine results in increased positive regulation of artery smooth muscle contraction], in Aorta (PMID 33872679)
